RRP17 (SGD:S000002820)
Organism: Saccharomyces cerevisiae S288C
Type: Gene Ontology causal activity model

Annotated activities:
- RRP17 acts in rRNA processing [mutant phenotype: PMID 12837249]
Other statements:
- RRP17 (located in cytoplasm) [direct assay: PMID 10684247]